Caption: Summary of folate-homocysteine metabolism. The primary outputs of the pathway are to 1. support proliferation and DNA repair by the synthesis of nucleotides thymidine via thymidylate synthase (and purines from 10-Formyl THF); 2. support methylation of DNA, RNA, proteins and lipids through the major methyl donor, S-adenosyl methionine (SAM). In this part of the cycle, Hcy is converted to Met by methionine synthase, gaining a methyl group from methyl-THF. * In some tissues, Hcy can also be converted to Met from betaine through conversion of choline to betaine and transfer of a methyl group catalyzed by betaine-homocysteine methyltransferase. DHF=dihydrofolate, THF=tetrahydrofolate, MTHF=methyltetrahydrofolate, Hcy=homocysteine, Met=methionine, SAH=S-adenosyl homocysteine, dUMP=deoxyuridine monophosphate, dTMP=deoxythymidine monophosphate, MTHFR=methyltetrahydrofolate reductase.
Paper: Mechanistic insights into folate supplementation from Crooked tail and other NTD-prone mutant mice. Jason D. Gray, et al. Birth Defects Res A Clin Mol Teratol. ;85(4):314-321. PMC2811164, Figure 2
Pathway figure: Summary of folate-homocysteine metabolism
